Exoribonuclease 2 (rnb, b1286, UniProt P30850)

Organism: Escherichia coli K-12 MG1655
EC: 3.1.13.1
General function: rRNA processing
Specific function: Involved in mRNA degradation. Hydrolyzes single-stranded polyribonucleotides processively in the 3' to 5' direction.

Gene Ontology
Function: 3'-5'-exoribonuclease activity; cytoplasm; exoribonuclease II activity; exosome (RNase complex); mRNA catabolic process; RNA binding; RNA phosphodiester bond hydrolysis, exonucleolytic; rRNA processing